Drug: Vopikitug (USAN/INN)
KEGG drug D12928

Properties
  Formula: C6414H9978N1698O2016S44
  Exact mass: 144453.8168
  Mol weight: 144542.96
  Type: Peptide Monoclonal antibody
  Sequence: (Heavy chain) QVQLVQSGAE VKKPGSSVKV SCKASGGTFS SLAISWVRQA PGQGLEWMGG IIPIFGTANY AQKFQGRVTI TADESTSTAY MELSSLRSED TAVYYCARGG SVSGTLVDFD IWGQGTMVTV SSASTKGPSV FPLAPSSKST SGGTAALGCL VKDYFPEPVT VSWNSGALTS GVHTFPAVLQ SSGLYSLSSV VTVPSSSLGT QTYICNVNHK PSNTKVDKKV EPKSCDKTHT CPPCPAPELL GGPSVFLFPP KPKDTLMISR TPEVTCVVVD VSHEDPEVKF NWYVDGVEVH NAKTKPREEQ YNSTYRVVSV LTVLHQDWLN GKEYKCKVSN KALPAPIEKT ISKAKGQPRE PQVYTLPPSR DELTKNQVSL TCLVKGFYPS DIAVEWESNG QPENNYKTTP PVLDSDGSFF LYSKLTVDKS RWQQGNVFSC SVMHEALHNH YTQKSLSLSP GK (Light chain) DIQMTQSPST LSASVGDRVT ITCRASQSIS SWLAWYQQKP GKAPKLLIYK ASSLESGVPS RFSGSGSGTE FTLTISSLQP DDFATYYCQQ YNIYPITFGG GTKVEIKRTV AAPSVFIFPP SDEQLKSGTA SVVCLLNNFY PREAKVQWKV DNALQSGNSQ ESVTEQDSKD STYSLSSTLT LSKADYEKHK VYACEVTHQG LSSPVTKSFN RGEC (Disulfide bridge: H22-H96, H149-H205, H225-L214, H231-H'231, H234-H'234, H266-H326, H372-H430, H'22-H'96, H'149-H'205, H'225-L'214, H'266-H'326, H'372-H'430, L23-L88, L134-L194, L'23-L'88, L'134-L'194)

Efficacy
  Antineoplastic, Anti-CD25 antibody

Targets
  IL2RA (CD25)

Pathways of the targets
  Cytokine-cytokine receptor interaction (hsa04060)
  Endocytosis (hsa04144)
  JAK-STAT signaling pathway (hsa04630)
  Hematopoietic cell lineage (hsa04640)
  Pathways in cancer (hsa05200)

Classification
  Target-based classification of drugs > Cytokines and receptors > Cytokine receptors > Interleukin receptors > IL2RA (CD25)

Cross-references
  CAS: 2733581-99-0
  PubChem: 497621341
